Povorcitinib phosphate (JAN/USAN)
KEGG drug D12576

Properties
- Formula: C23H22F5N7O. H3PO4
- Exact mass: 605.1575
- Mol weight: 605.45

Efficacy
- Anti-inflammatory, Janus kinase (JAK) inhibitor

Targets
- JAK1

Pathways of the targets
- PI3K-Akt signaling pathway (hsa04151)
- NOD-like receptor signaling pathway (hsa04621)
- JAK-STAT signaling pathway (hsa04630)

Interactions
- DDI search

Class
- Anti-inflammatory
- DG01985  Disease modifying anti-rheumatic drug (DMARD)
- DG02020  JAK inhibitor

Classification
- Drug groups > Anti-inflammatory > DG01985  Disease modifying anti-rheumatic drug (DMARD) > DG02020  JAK inhibitor > DG03264  Povorcitinib
- Target-based classification of drugs > Protein kinases > Non-receptor tyrosine kinases > JAK family > JAK1

Comment
- Treatment of hidradenitis suppurativa, vitiligo, and prurigo nodulari
- Chemical structure group: DG03264

Cross-references
- CAS: 1637677-33-8
- PubChem: 497620989
